Reaction: trans-4-hydroxy-L-proline:NADP+ 5-oxidoreductase
KEGG reaction R03293

Equation:
Hydroxyproline + NADP+ <=> L-1-Pyrroline-3-hydroxy-5-carboxylate + NADPH + H+

Compounds:
  NADPH (C00005, C21H30N7O17P3)
  NADP+ (C00006, C21H29N7O17P3)
  H+ (C00080, H)
  Hydroxyproline (C01157, C5H9NO3)
  L-1-Pyrroline-3-hydroxy-5-carboxylate (C04281, C5H7NO3)

Substrate-product pairs:
  NADPH / NADP+ (RC00001)
  Hydroxyproline / L-1-Pyrroline-3-hydroxy-5-carboxylate (RC00054)

Pathways:
  Arginine and proline metabolism (map00330)
  Metabolic pathways (map01100)

Enzymes:
  pyrroline-5-carboxylate reductase (EC 1.5.1.2)

Orthologs:
  pyrroline-5-carboxylate reductase (proC, K00286): human PYCR2, PYCR1, PYCR3; budding yeast PRO3; Arabidopsis P5CR; E. coli proC
